Pathway: gluconeogenesis
Organism: Listeria innocua serovar 6a (strain ATCC BAA-680 / CLIP 11262)

Class: Carbohydrate biosynthesis

Member: Fructose-1,6-bisphosphatase class 3, gene fbp (lin0825), UniProt Q92DI8, EC 3.1.3.11
  beta-D-fructose 1,6-bisphosphate + H2O = beta-D-fructose 6-phosphate + phosphate [RHEA:11064]
  Cofactors: Mn(2+)
  Evidence for the pathway: by sequence model
Member: Glucose-6-phosphate isomerase, gene pgi (lin2466), UniProt Q928R6, EC 5.3.1.9
  alpha-D-glucose 6-phosphate = beta-D-fructose 6-phosphate [RHEA:11816]
  Location: Cytoplasm
  Evidence for the pathway: by sequence model
Member: Triosephosphate isomerase 1, gene tpiA1 (lin2551), UniProt Q928I1, EC 5.3.1.1
  D-glyceraldehyde 3-phosphate = dihydroxyacetone phosphate [RHEA:18585]
  Location: Cytoplasm
  Function: Involved in the gluconeogenesis. Catalyzes stereospecifically the conversion of dihydroxyacetone phosphate (DHAP) to D-glyceraldehyde-3-phosphate (G3P).
  Evidence for the pathway: by sequence model
